Cerebrospinal Fluid Profile of Cholesterol Metabolites in Parkinson’s Disease and Their Association With Disease State and Clinical Features
The Cerebrospinal Fluid Profile of Cholesterol Metabolites in Parkinson’s Disease and Their Association With Disease State and Clinical Features. William J. Griffiths, et al. Front Aging Neurosci. 2021;13:685594. PMC8435905, F3

Abbreviated versions of the early steps in the neutral (left, in purple) and the cerebral 25-hydroxylase (right, in brown) pathways of bile acid biosynthesis. Pathway from 7-dehydrocholesterol and cholesterol to 3β,7β-diHCA(25R) are also shown as is the path to 25-hydroxyvitamin D3 in red and black dashed boxes, respectively. Enzymes, metabolites, and reactions of the neutral pathway are in purple, those of the 25-hydroxylase pathway are in brown, while those generating 3β,7β-diHCA(25R) are in red. Enzymes/genes expressed in brain, and metabolites observed in CSF are in bold. Italics indicate that the named structure is one of a number of possibilities. Enzymes in italics are postulated catalysts. [O] indicates oxidation via non-enzymatic mechanism. Thick coloured arrows pointing upwards or downwards indicate significant positive or negative correlations even when the confounding variables are considered. Red triangles indicate significance ignoring confounding variables, in at least one of the two studies. The full stereochemistry and numbering system for cholesterol and 7-DHC is indicated. Abbreviated structures are shown for other sterols ignoring ring-stereochemistry.

Candidate Homo sapiens genes, from OCR of the figure and alias matching: CYP7A1, LAT, CYP46A1, CYP3A4, CYP27A1, CYP7B1, HSD3B7, CYP2R1
Candidate Mus musculus genes, from OCR of the figure and alias matching: Cyp7a1, oh, Lat, Cyp46a1, Cyp27a1, Cyp7b1, Hsd3b7, Cyp2r1, da, Pd
